sema6d, plxna1a, optic cup morphogenesis, D. rerio
GO-CAM causal activity model. Organism: Danio rerio.
Gene products: plxna1a, sema6ca

Activities in causal order:
1. activity of sema6ca [expression pattern: PMID 33811086]
   occurs in: optic vesicle [PMID 33811086]
   is causally upstream of or within step 3 (optic cup morphogenesis involved in camera-type eye development) [mutant phenotype: PMID 33811086]

2. activity of plxna1a [expression pattern: PMID 33811086]
   occurs in: optic vesicle [PMID 33811086]
   is causally upstream of or within step 3 (optic cup morphogenesis involved in camera-type eye development) [mutant phenotype: PMID 33811086]

3. optic cup morphogenesis involved in camera-type eye development
   occurs in: optic cup [PMID 33811086]